Pathway figure: Signaling Pathway and Small-Molecule Drug Discovery of FGFR: A Comprehensive Review
Paper: Signaling Pathway and Small-Molecule Drug Discovery of FGFR: A Comprehensive Review. Jia Zheng, et al. Front Chem. 2022;10:860985. PMC9046545, F3
Possible Homo sapiens genes, matched automatically to the figure's text: FRS2, CBL, GRB2, GAB1
Possible Mus musculus genes, matched automatically to the figure's text: lg, Frs2, Cbl, Grb2, Gab1, ras

Caption: The FGF/FGFR signaling pathways. The binding of FGFs with FGFRs initiates a series of conformational changes, which consequently result in phosphorylation of tyrosine residues in the kinase domain. The phosphorylated tyrosine triggers cascaded docking and phosphorylation of downstream molecules including SHP2, GRB2, GAB1 and SOS, forms a multi-complex, and subsequently activates RAS-MAPK-ERK and PI3K-AKT pathways. Activated FGFRs are also involved in JAK-STAT and PLCγ-PKC pathways. The Cbl, SPRY, MKP3 negatively regulate FGF/FGFR signaling by ubiquitination, docking prevention and dephosphorylation, respectively.
